USP20: innate immunity interactions
Curated in InnateDB. Organism: Homo sapiens.

- ALAS1 interacts with USP20 (physical association). two hybrid, PMID 25416956
- TRIM23 interacts with USP20 (physical association). two hybrid, PMID 25416956
- VAPA interacts with USP20 (physical association). anti tag coimmunoprecipitation, epithelial cell, embryonic kidney cell line, PMID 19615732; affinity chromatography technology, PMID 19615732